Organism: Oryza sativa subsp. japonica (Rice)

Member: NADP-dependent malic enzyme, chloroplastic, gene ME6 (Os01g0188400), UniProt P43279, EC 1.1.1.40
  (S)-malate + NADP(+) = pyruvate + CO2 + NADPH [RHEA:18253]
  oxaloacetate + H(+) = pyruvate + CO2 [RHEA:15641]
  Cofactors: Mg(2+), Mn(2+)
  Location: Plastid, chloroplast
  Function: The chloroplastic ME isoform decarboxylates malate shuttled from neighboring mesophyll cells. The CO(2) released is then refixed by ribulose-bisphosphate carboxylase. This pathway eliminates the photorespiratory loss of CO(2) that occurs in most plants.

Pathway: C4 acid pathway (photosynthesis) in Oryza sativa subsp. japonica (Rice).
